Transcription factor: ERG (ETS transcription factor ERG)
Organism: Homo sapiens
Source: OmniPath curated transcription factor targets

Targets, with the resources that list them (33):
- ADAMTS1 (ADAM metallopeptidase with thrombospondin type 1 motif 1): CollecTRI, DoRothEA, SIGNOR, TRRUST; PMID 19396168
- CDH5 (cadherin 5): ARACNe-GTEx, CollecTRI, DoRothEA, DoRothEA-A, ExTRI, GOA, NTNU.Curated, RegNetwork, SIGNOR, TRED, TRRUST; PMID 18195090, 19359602, 22235125
- CDKN2A (cyclin dependent kinase inhibitor 2A): CollecTRI, DoRothEA, HTRI, HTRIdb; PMID 19340300
- CLDN5 (claudin 5): CollecTRI, ExTRI, GOA, NTNU.Curated, SIGNOR; PMID 22235125
- CRISP3 (cysteine rich secretory protein 3): CollecTRI, DoRothEA, ExTRI, NTNU.Curated, TRRUST; PMID 21814574
- CXCL8 (C-X-C motif chemokine ligand 8): CollecTRI, DoRothEA, ExTRI, NTNU.Curated, SIGNOR, TRRUST; PMID 19359602, 20966395, 22235125
- CXCR4 (C-X-C motif chemokine receptor 4): CollecTRI, DoRothEA, ExTRI, NTNU.Curated, PAZAR, SIGNOR, TRRUST; PMID 19396168, 20563261, 23918819
- ENG (endoglin): ARACNe-GTEx, CollecTRI, DoRothEA, ExTRI, NTNU.Curated, SIGNOR, TRRUST; PMID 16484587, 19359602, 22235125
- EPB41L3 (erythrocyte membrane protein band 4.1 like 3): CollecTRI, DoRothEA, SIGNOR, TRRUST; PMID 20860828
- EPB41L4B (erythrocyte membrane protein band 4.1 like 4B): CollecTRI, DoRothEA, SIGNOR, TRRUST; PMID 20860828
- ERG (ETS transcription factor ERG): CollecTRI, DoRothEA, ExTRI, NTNU.Curated, ReMap, SIGNOR, TRRUST; PMID 21536859
- FGF2 (fibroblast growth factor 2): ARACNe-GTEx, CollecTRI, DoRothEA, TRRUST; PMID 12137767
- H4C9 (H4 clustered histone 9): CollecTRI, DoRothEA, TRRUST; PMID 23185447
- HMOX1 (heme oxygenase 1): CollecTRI, DoRothEA, ExTRI, NTNU.Curated, RegNetwork, TRED, TRRUST; PMID 10022513, 16310515
- HPGD (15-hydroxyprostaglandin dehydrogenase): CollecTRI, DoRothEA, TRRUST; PMID 21178489
- ICAM1 (intercellular adhesion molecule 1): ARACNe-GTEx, CollecTRI, DoRothEA, ExTRI, NTNU.Curated, SIGNOR, TRRUST; PMID 20966395, 22235125, 22337883
- ICAM2 (intercellular adhesion molecule 2): ARACNe-GTEx, CollecTRI, DoRothEA, ExTRI, NTNU.Curated, RegNetwork, SIGNOR, TRED, TRRUST; PMID 10574717, 19359602
- ILK (integrin linked kinase): CollecTRI, DoRothEA, TRRUST; PMID 23027626
- KCNN2 (potassium calcium-activated channel subfamily N member 2): CollecTRI, DoRothEA, TRRUST; PMID 23185447
- MMP3 (matrix metallopeptidase 3): CollecTRI, DoRothEA, DoRothEA-A, ExTRI, HTRI, HTRIdb, IntAct, NTNU.Curated, RegNetwork, TRED; PMID 8957070, 9334186
- NOS3 (nitric oxide synthase 3): ARACNe-GTEx, CollecTRI, DoRothEA, DoRothEA-A, HTRI, HTRIdb, RegNetwork, TRED; PMID 11013235
- PIM1 (Pim-1 proto-oncogene, serine/threonine kinase): CollecTRI, DoRothEA, ExTRI, NTNU.Curated, SIGNOR, TRRUST; PMID 22140532
- SOX4 (SRY-box transcription factor 4): CollecTRI, DoRothEA, TRRUST; PMID 24435928
- SPP1 (secreted phosphoprotein 1): CollecTRI, DoRothEA, ExTRI, NTNU.Curated, SIGNOR, TRRUST; PMID 21669963, 23093599
- TDRD1 (tudor domain containing 1): CollecTRI, DoRothEA, ExTRI, NTNU.Curated, SIGNOR, TRRUST; PMID 22904677, 23319146, 23555854
- TFF3 (trefoil factor 3): ARACNe-GTEx, CollecTRI, DoRothEA, ExTRI, NTNU.Curated, TRRUST; PMID 21170267
- TMPRSS2 (transmembrane serine protease 2): CollecTRI, DoRothEA, GEREDB, IntAct, Pavlidis2021, TRRUST; PMID 20563261, 23913826, 24418414
- VIM (vimentin): ARACNe-GTEx, CollecTRI, DoRothEA, ExTRI, NTNU.Curated, RegNetwork, SIGNOR, TRED, TRRUST; PMID 8895512
- VWF (von Willebrand factor): ARACNe-GTEx, CollecTRI, DoRothEA, ExTRI, NTNU.Curated, RegNetwork, SIGNOR, TRED, TRRUST; PMID 19359602, 20980682, 22235125, 9444957
- WNT1 (Wnt family member 1): CollecTRI, Pavlidis2021, SIGNOR; PMID 23913826
- WNT11 (Wnt family member 11): CollecTRI, DoRothEA, ExTRI, NTNU.Curated, Pavlidis2021, SIGNOR, TRRUST; PMID 21242973, 23913826
- WNT3A (Wnt family member 3A): CollecTRI, SIGNOR; PMID 23913826
- ZEB1 (zinc finger E-box binding homeobox 1): CollecTRI, DoRothEA, TRRUST; PMID 21747944
